Organism: Escherichia coli K-12 MG1655
Source: RegulonDB 14.5
Location: 1715026-1718007, reverse strand
Promoter sequences: the transcription start is the capital letter

Genes in order:
1. pdxH (b1638): pyridoxine/pyridoxamine 5'-phosphate oxidase
2. tyrS (b1637): tyrosine—tRNA ligase
3. pdxY (b1636): pyridoxal kinase 2

Transcription units:
- pdxY, from promoter pdxYp. Weak evidence, PMID 16862137.
- tyrS, pdxY, from promoter tyrSp2, start -61 from tyrS, sequence caaaaatcttgctttaatcgctggtactcctgattctggcactttattctatgtctctttCgcatctggcgaaaagtcgtg. Weak evidence, PMID 31964733.
- pdxH, tyrS, pdxY, from promoter pdxHp, start -27 from pdxH, sequence actgtcagttacaaaatccacagcgttgagatttttccaggggcggcgcacaatagcgtcAcccactgacaatccgtaaag. Confirmed evidence, PMID 9537380.
- tyrS, pdxY, from promoter tyrSp1, start -47 from tyrS, sequence taatcgctggtactcctgattctggcactttattctatgtctctttcgcatctggcgaaaAgtcgtgtaccggcaaaggtg. Strong evidence, PMID 9537380, 31964733.

Operon: pdxH-tyrS-pdxY
